UTP4 (SGD:S000002732)
Organism: Saccharomyces cerevisiae S288C
Type: Gene Ontology causal activity model

Annotated activities:
- UTP4 acts in maturation of SSU-rRNA from tricistronic rRNA transcript (SSU-rRNA, 5.8S rRNA, LSU-rRNA) [PMID 12068309]
- UTP4 has no recorded molecular function [GO_REF:0000015]
- UTP4 acts in positive regulation of transcription by RNA polymerase I [PMID 15489292]
Other statements:
- UTP4 (located in nucleolus) [PMID 12068309]
- UTP4 (part of 90S preribosome) [PMID 12150911]
- UTP4 (part of small-subunit processome) [PMID 12068309]
- UTP4 (part of t-UTP complex) [PMID 17515605]